RHEA:67332: 13-cis-retinal + NAD(+) + H2O = 13-cis-retinoate + NADH + 2 H(+)

Left side:
- 13-cis-retinal: CHEBI:45487; formula C20H28O, charge 0; SMILES CC1=C(/C=C/C(C)=C/C=C/C(C)=C\C=O)C(C)(C)CCC1
- NAD(+) [NAD(1−)]: CHEBI:57540; formula C21H26N7O14P2, charge -1; SMILES NC(=O)c1ccc[n+]([C@@H]2O[C@H](COP(=O)([O-])OP(=O)([O-])OC[C@H]3O[C@@H](n4cnc5c(N)ncnc54)[C@H](O)[C@@H]3O)[C@@H](O)[C@H]2O)c1
- H2O [water]: CHEBI:15377; formula H2O, charge 0; SMILES O
Right side:
- 13-cis-retinoate: CHEBI:169952; formula C20H27O2, charge -1; SMILES CC1=C(/C=C/C(C)=C/C=C/C(C)=C\C(=O)[O-])C(C)(C)CCC1
- NADH [NADH(2−)]: CHEBI:57945; formula C21H27N7O14P2, charge -2; SMILES NC(=O)C1=CN([C@@H]2O[C@H](COP(=O)([O-])OP(=O)([O-])OC[C@H]3O[C@@H](n4cnc5c(N)ncnc54)[C@H](O)[C@@H]3O)[C@@H](O)[C@H]2O)C=CC1
- 2 x H(+) [hydron]: CHEBI:15378; formula H, charge 1; SMILES [H+]
Reaction SMILES (left to right): [H]C(=O)/C=C(C)\C=C\C=C(C)\C=C\C1=C(C)CCCC1(C)C.NC(=O)C1=CC=C[N+]([C@@H]2O[C@H](COP(=O)([O-])OP(=O)([O-])OC[C@H]3O[C@@H](N4C=NC5=C4N=CN=C5N)[C@H](O)[C@@H]3O)[C@@H](O)[C@H]2O)=C1.[H]O[H]>>CC1=C(/C=C/C(C)=C/C=C/C(C)=C\C(=O)[O-])C(C)(C)CCC1.NC(=O)C1=CN([C@@H]2O[C@H](COP(=O)([O-])OP(=O)([O-])OC[C@H]3O[C@@H](N4C=NC5=C4N=CN=C5N)[C@H](O)[C@@H]3O)[C@@H](O)[C@H]2O)C=CC1.[H+].[H+]
Status: approved, chemically balanced.
Gene Ontology function: GO:0001758 retinal dehydrogenase (NAD+) activity
Specific form of: retinal + NAD(+) + H2O = retinoate + NADH + 2 H(+) (RHEA:16177)

Enzymes curated in Swiss-Prot (10 proteins, 10 organisms):
- Macaca fascicularis (Crab-eating macaque) (Cynomolgus monkey): ALDH1A1, Aldehyde dehydrogenase 1A1 (Q8HYE4; physiological direction left-to-right; experimental; PMID:12576512)
- Bos taurus (Bovine): ALDH1A1, Aldehyde dehydrogenase 1A1 (P48644; physiological direction left-to-right; by similarity)
- Equus caballus (Horse): ALDH1A1, Aldehyde dehydrogenase 1A1 (P15437; physiological direction left-to-right; by similarity)
- Gallus gallus (Chicken): ALDH1A1, Aldehyde dehydrogenase 1A1 (P27463; physiological direction left-to-right; by similarity)
- Homo sapiens (Human): ALDH1A1, Aldehyde dehydrogenase 1A1 (P00352; physiological direction left-to-right; by similarity)
- Mesocricetus auratus (Golden hamster): ALDH1A1, Aldehyde dehydrogenase 1A1 (P86886; physiological direction left-to-right; by similarity)
- Mus musculus (Mouse): Aldh1a1, Aldehyde dehydrogenase 1A1 (P24549; physiological direction left-to-right; by similarity)
- Oryctolagus cuniculus (Rabbit): ALDH1A1, Aldehyde dehydrogenase 1A1 (Q8MI17; physiological direction left-to-right; by similarity)
- Ovis aries (Sheep): ALDH1A1, Aldehyde dehydrogenase 1A1 (P51977; physiological direction left-to-right; by similarity)
- Rattus norvegicus (Rat): Aldh1a1, Aldehyde dehydrogenase 1A1 (P51647; physiological direction left-to-right; by similarity)

Literature: PMID:12576512
